GNAS: pathway-derived functional interactions
Reactome functional interaction network. Organism: Homo sapiens.

GNAS acts on [activation] PIK3C2G.
GNAS acts on [catalysis, same complex, same reaction, shared input] ADRB2, FSHB.
GNAS acts on [catalysis, same complex, shared input] ADCYAP1, ADCYAP1R1, ADM, ADM2, ADORA2A, ADRB1, ADRB3, AVP, AVPR2, CALCA, CALCB, CALCR, CALCRL, CGA, CRH, CRHR1, CRHR2, DRD1, DRD5, FSHR, GHRH, GHRHR, GIP, GIPR, GLP1R, GLP2R, GPBAR1, GPHA2, GPHB5, GPR15, GPR150, GPR176, GPR20, GPR25, GPR27, GPR32, GPR39, GPR45, GPR83, GPR84, HRH2, HTR4, HTR6, HTR7, IAPP, INSL3, LHB, LHCGR, MC1R, MC2R, MC3R, MC4R, MC5R, NPS, NPSR1, P2RY11, POMC, PTGDR, PTGER2, PTGER4, PTGIR, PTH, PTH1R, PTH2, PTH2R, PTHLH, RAMP1, RAMP2, RAMP3, RLN2, RLN3, RXFP1, RXFP2, SCT, SCTR, TAAR1, TSHB, TSHR, VIP, VIPR1, VIPR2.
GNAS acts on and is acted on by [catalysis, same complex, shared input] ADORA2B, GCG, GCGR, GNB1, GNG2.
GNAS acts on and is inhibited (-) by [activation, catalysis, inhibition, same complex, shared input] ADCY1, ADCY2, ADCY3, ADCY4, ADCY5, ADCY6, ADCY7, ADCY8, ADCY9.
GNAS is acted on by [activation, same complex] GNGT1, PTGER1.
GNAS is acted on by [activation] CDK4, ESR1, ESR2, GRK4, IL1A, LPAR4, PRKAR1A, PRKAR2A, PRKAR2B, PRKCA, PRKCB.
GNAS is functionally linked, without direction, to [activation, inhibition, same complex] GNAI1.
GNAS is functionally linked, without direction, to [same complex, same reaction, shared input] EDN1.
GNAS is functionally linked, without direction, to [same complex, same reaction] CCL11.
GNAS is functionally linked, without direction, to [same complex, shared input] CCL4, EDNRA, F2, FLJ00404, SRC.
GNAS is functionally linked, without direction, to [same complex] ADRA1B, AGTR2, CCR3, CCR5, CHRM1, CXCR4, GNAQ, GNB2, GNB3, GNB4, GNG10, GNG11, GNG12, GNG13, GNG3, GNG4, GNG5, GNG7, GNG8, GPER1, HTR2C, P2RY2, PAQR5.
GNAS is functionally linked, without direction, to [same reaction] GPR161, IFT122, IFT140, TTC21B, TULP3, WDR19, WDR35.
GNAS is inhibited by (-) [inhibition] GNAI2, GNAI3, GNAT3, GNAZ.